Category: Proteasome
Organism: Homo sapiens
Source: HGNC, mainclass

Members (45):
1. ADRM1, PSMA1, PSMA2, PSMA3, PSMA4, PSMA5, PSMA6, PSMA7, PSMA8, PSMB1, PSMB10, PSMB2, PSMB3, PSMB4, PSMB5, PSMB6, PSMB7, PSMB8, PSMB9, PSMC1, PSMC2, PSMC3, PSMC4, PSMC5, PSMC6, PSMD1, PSMD10, PSMD11, PSMD12, PSMD13, PSMD14, PSMD2, PSMD3, PSMD4, PSMD5, PSMD6, PSMD7, PSMD8, PSMD9, PSME1, PSME2, PSME3, PSME4, PSMF1, SEM1